# 2-dehydro-3-deoxy-phosphogluconate/2-dehydro-3-deoxy-6-phosphogalactonate aldolase
KEGG ortholog K11395
Symbol: kdpgA
EC: 4.1.2.55

Reactions catalysed:
- 2-Dehydro-3-deoxy-6-phospho-D-galactonate <=> Pyruvate + D-Glyceraldehyde 3-phosphate (R01064)
- 2-Dehydro-3-deoxy-6-phospho-D-gluconate <=> D-Glyceraldehyde 3-phosphate + Pyruvate (R05605)
- 2-Dehydro-3-deoxy-D-gluconate <=> D-Glyceraldehyde + Pyruvate (R08570)
- 2-Dehydro-3-deoxy-D-galactonate <=> Pyruvate + D-Glyceraldehyde (R10616)

Pathways:
- Pentose phosphate pathway (map00030)
- Galactose metabolism (map00052)
- Metabolic pathways (map01100)
- Microbial metabolism in diverse environments (map01120)
- Carbon metabolism (map01200)

Modules:
- Non-phosphorylative Entner-Doudoroff pathway, gluconate/galactonate => glycerate (M00309)
- Semi-phosphorylative Entner-Doudoroff pathway, gluconate/galactonate => glycerate-3P (M00633)

Functional classification:
- Enzymes > 4. Lyases > 4.1  Carbon-carbon lyases > 4.1.2  Aldehyde-lyases > 4.1.2.55  2-dehydro-3-deoxy-phosphogluconate/2-dehydro-3-deoxy-6-phosphogalactonate aldolase

Cross-references:
- COG: COG0329

References:
- Ahmed H et al. The semi-phosphorylative Entner-Doudoroff pathway in hyperthermophilic archaea: a re-evaluation. Biochem J 390:529-40 (2005) doi:10.1042/BJ20041711
- Ettema TJ et al. The non-phosphorylating glyceraldehyde-3-phosphate dehydrogenase (GAPN) of Sulfolobus solfataricus: a key-enzyme of the semi-phosphorylative branch of the Entner-Doudoroff pathway. Extremophiles 12:75-88 (2008) doi:10.1007/s00792-007-0082-1
